Pathway figure: miR-519d, miR-190, and miR-340 in the TGFB signaling pathway
Paper: Identification of microRNA-regulated gene networks by expression analysis of target genes. Vincenzo Alessandro Gennarino, et al. Genome Res. 2012 Jun;22(6):1163-1172. PMC3371699, Figure 4
Candidate Homo sapiens genes, from OCR of the figure and alias matching: NOG, CHAD, SMAD4, BMP2, SKP1, MYC, DCN, RHOA

Caption: miR-519d, miR-190, and miR-340 in the TGFβ signaling pathway. Schematic of the network of interactions between genes and proteins involved in TGFβ signaling. Putative targets of miR-519d (purple), miR-190 (orange), and miR-340 (yellow) are indicated. (Double vertical lines) The cell membrane; (dotted vertical line) the nuclear membrane; (dotted horizontal lines) links to other cellular pathways.
